Drug: Diethylstilbestrol diphosphate (USP)
KEGG drug D00946
Also called: Fosfestrol (JAN/INN); Stilphostrol (TN)

Properties:
* Formula: C18H22O8P2
* Exact mass: 428.0790
* Mol weight: 428.31

Efficacy:
* Antineoplastic, Estrogen receptor agonist

Targets:
* NR3A (ESR)

Pathways of the targets:
* Estrogen signaling pathway (hsa04915)

Class:
* Hormonal agent
* DG01584  Estrogen receptor agonist

Classification:
* Anatomical Therapeutic Chemical (ATC) classification > G GENITO URINARY SYSTEM AND SEX HORMONES > G03 SEX HORMONES AND MODULATORS OF THE GENITAL SYSTEM > G03C ESTROGENS > G03CB Synthetic estrogens, plain > G03CB02 Diethylstilbestrol
* Anatomical Therapeutic Chemical (ATC) classification > G GENITO URINARY SYSTEM AND SEX HORMONES > G03 SEX HORMONES AND MODULATORS OF THE GENITAL SYSTEM > G03C ESTROGENS > G03CC Estrogens, combinations with other drugs > G03CC05 Diethylstilbestrol
* Anatomical Therapeutic Chemical (ATC) classification > L ANTINEOPLASTIC AND IMMUNOMODULATING AGENTS > L02 ENDOCRINE THERAPY > L02A HORMONES AND RELATED AGENTS > L02AA Estrogens > L02AA01 Diethylstilbestrol
* Anatomical Therapeutic Chemical (ATC) classification > L ANTINEOPLASTIC AND IMMUNOMODULATING AGENTS > L02 ENDOCRINE THERAPY > L02A HORMONES AND RELATED AGENTS > L02AA Estrogens > L02AA04 Fosfestrol
* Drug groups > Hormonal agent > DG01584  Estrogen receptor agonist > DG00466  Diethylstilbestrol
* Target-based classification of drugs > Nuclear receptors > Estrogen like receptors > Estrogen receptor > NR3A (ESR)
* Prodrugs [br08324.html]

Comment:
* Active form of prodrug: Diethylstilbestrol
* Same as: C08145
* ATC code: G03CB02 G03CC05 L02AA01 L02AA04
* Chemical structure group: DG00466

Cross-references:
* CAS: 522-40-7
* PubChem: 7848009
* LigandBox: D00946
* NIKKAJI: J6.623K
